iAM_Pb448: Transport, Endoplasmic Reticular
Organism: Plasmodium berghei
1 reaction.
The model file names no subsystems; reactions are grouped by the subsystem or pathway that their identifiers have in BiGG, VMH, KEGG or MetaCyc, so a group may be only a fragment of its pathway.

- H+ [cytosol] ⇌ H+ [endoplasmic reticulum]. H transporter, endoplasmic reticulum, no gene assigned.